Pathway figure: A schematic diagram illustrating the interplay between TLX and the BMP-SMAD signaling pathway in the regulation of neurogenesis and astrogenesis
Paper: Orphan nuclear receptor TLX regulates astrogenesis by modulating BMP signaling. Song Qin, et al. Front Neurosci. 2014;8:74. PMC3989729, F7
Candidate Homo sapiens genes, from OCR of the figure and alias matching: BMP4, SMAD4, GFAP
Candidate Mus musculus genes, from OCR of the figure and alias matching: Bmp4, Smad4, Gfap

Caption: A schematic diagram illustrating the interplay between TLX and the BMP-SMAD signaling pathway in the regulation of neurogenesis and astrogenesis. TLX directly modulates the expression of the BMP ligands, which bind and activate the type I (RI) and type II (RII) receptors. These events result in phosphorylation of regulatory SMADs and their dimerization with the common cofactor SMAD4. The SMAD complex acts as a transcriptional activator to induce the expression of downstream targets, which promote astrogenesis and inhibit neurogenesis.
